Text mining of the figure suggests these Homo sapiens genes: PDIA3, PLAA, DBP, CAV1, VDR, SRC, LRP2, CUBN, CYP2R1, STAT2, STAT3, STAT1, CANX, CYP24A1, CYP11A1

Caption: Mechanisms of non-genomic actions of Vitamin D. The active form, 1,25(OH)2D3, initiates rapid cellular responses by binding to membrane-associated vitamin D receptors (PDIA3 and VDR). These interactions activate intracellular signaling pathways, including PKA, PKC, MAPK/ERK, STAT3, and others, often via second messengers such as calcium ions (Ca2⁺), cAMP, IP3, and DAG. Vitamin D signaling also modulates WNT, NOTCH, and NF-κB pathways. Additionally, vitamin D influences mitochondrial functions and endoplasmic reticulum stress responses. The figure shows both receptor-mediated endocytosis and free hormone entry, reflecting the dual mechanism of membrane signaling and classic genomic pathway activation. 1,25(OH)2D3: 1,25-dihydroxyvitamin D3; VDR: vitamin D receptor; PDIA3: protein disulfide isomerase A3; PKA: protein kinase A; PKC: protein kinase C; MAPK/ERK: mitogen-activated protein kinase/extracellular signal-regulated kinase; STAT3: signal transducer and activator of transcription 3; NF-κB: nuclear factor kappa B; cAMP: cyclic adenosine monophosphate; IP3: inositol 1,4,5-triphosphate; DAG: diacylglycerol; Ca2⁺: calcium ion; WNT: wingless/integrated pathway; NOTCH: Notch signaling pathway; SRC: proto-oncogene tyrosine-protein kinase Src; DBP: vitamin D-binding protein; CUBN: cubilin; LRP2: low-density lipoprotein receptor-related protein 2 (megalin); CAV1: caveolin-1; RXR: retinoid X receptor; VDREs: vitamin D response elements; TFs: transcription factors; ROS: reactive oxygen species; CRT: calreticulin; CANX: calnexin; ER: endoplasmic reticulum. Adapted from Żmijewski MA et al. [24]
Paper: Vitamin D and Acute Kidney Injury: A Reciprocal Relationship. Chandrashekar Annamalai, et al. Biomolecules. 2025 Apr;15(4). PMC12025042, F4
Pathway figure: Non-genomic actions of Vitamin D
